Organism: Burkholderia orbicola (strain AU 1054)

Member: Bifunctional protein FolD, gene folD (Bcen_5937), UniProt Q1BHV3, EC 1.5.1.5, 3.5.4.9
  (6R)-5,10-methylene-5,6,7,8-tetrahydrofolate + NADP(+) = (6R)-5,10-methenyltetrahydrofolate + NADPH [RHEA:22812]
  (6R)-5,10-methenyltetrahydrofolate + H2O = (6R)-10-formyltetrahydrofolate + H(+) [RHEA:23700]
  Evidence for the pathway: by sequence model

Pathway: tetrahydrofolate interconversion (one-carbon metabolism) in Burkholderia orbicola (strain AU 1054).
